SBML model, repository ICB-DCM/solverstudy: hatakeyama1

Organism: Homo sapiens

Compartments: cell (size 1) GO:0005623

Species
- Akt: initial 10; InterPro IPR015744
- AktPIP: initial 0; CHEBI:26034; InterPro IPR015744
- AktPIP3: initial 0; CHEBI:16618; InterPro IPR015744
- AktPIPP: initial 0; CHEBI:16152; InterPro IPR015744
- E: initial 7
- ERK: initial 1000; InterPro IPR003527; InterPro IPR008349; InterPro IPR008350
- ERKP: initial 0; CHEBI:18367; InterPro IPR008349; InterPro IPR008350
- ERKPP: initial 0; CHEBI:18361; InterPro IPR008349; InterPro IPR008350
- GS: initial 10
- HRG: initial 330; InterPro IPR002154. The value comes from the author of the paper
- MEK: initial 120; InterPro IPR003527
- MEKP: initial 0; CHEBI:18367; InterPro IPR003527
- MEKPP: initial 0; CHEBI:35782; InterPro IPR003527
- MKP3: initial 2.4; UniProt Q9DBB1 Dusp6
- PI3K: initial 10; GO:0005942
- PI3Kstar: initial 0; GO:0005942
- PIP3: initial 0; CHEBI:16618
- PP2A: initial 11.4; GO:0000159
- P_I: initial 800; CHEBI:26034
- R: initial 80; GO:0043235; UniProt Q15303 ERBB4
- RHRG: initial 0; InterPro IPR002154; GO:0043235
- RHRG2: initial 0; InterPro IPR002154; GO:0043235
- RP: initial 0; GO:0043235
- RPI3K: initial 0; GO:0043235; GO:0005942
- RPI3Kstar: initial 0; GO:0005942; GO:0043235
- RShGS: initial 0
- RShP: initial 0
- RShc: initial 0
- Raf: initial 100; UniProt P15056 BRAF
- Rafstar: initial 0; UniProt P15056 BRAF
- RasGDP: initial 120; CHEBI:17552; InterPro IPR015592; InterPro IPR013753
- RasGTP: initial 0; CHEBI:15996; InterPro IPR015592; InterPro IPR013753
- ShGS: initial 0
- ShP: initial 0
- Shc: initial 1000; InterPro IPR001452; InterPro IPR000980
- internalization: initial 0

Reactions
1. reaction_0000001: R + HRG <=> RHRG
   rate = compartment_0000001 * (k1 * R * HRG - k_1 * RHRG)
   GO:0005515, GO:0005102
2. reaction_0000002: 2 RHRG <=> RHRG2
   rate = compartment_0000001 * (k2 * RHRG^2 - k_2 * RHRG2)
   GO:0007171
3. reaction_0000003: RHRG2 <=> RP
   rate = compartment_0000001 * (k3 * RHRG2 - k_3 * RP)
   GO:0004672
4. reaction_0000004: RP => RHRG2
   rate = compartment_0000001 * V4 * RP / (K4 + RP)
   GO:0016311
5. reaction_0000005: RP + Shc <=> RShc
   rate = compartment_0000001 * (k5 * RP * Shc - k_5 * RShc)
   GO:0005515, GO:0004872
6. reaction_0000006: RShc <=> RShP
   rate = compartment_0000001 * (k6 * RShc - k_6 * RShP)
   GO:0004672, GO:0006468
7. reaction_0000007: RShP + GS <=> RShGS
   rate = compartment_0000001 * (k7 * RShP * GS - k_7 * RShGS)
   GO:0005515
8. reaction_0000008: RShGS <=> ShGS + RP
   rate = compartment_0000001 * (k8 * RShGS - k_8 * ShGS * RP)
   GO:0043241
9. reaction_0000009: ShGS <=> GS + ShP
   rate = compartment_0000001 * (k9 * ShGS - k_9 * GS * ShP)
   GO:0043241
10. reaction_0000010: ShP => Shc
   rate = compartment_0000001 * V10 * ShP / (K10 + ShP)
   GO:0016311
11. reaction_0000011: RasGDP => RasGTP
   modifier: ShGS (raises the rate)
   rate = compartment_0000001 * k11 * ShGS * RasGDP / (K11 + RasGDP)
   GO:0032320
12. reaction_0000012: RasGTP => RasGDP
   rate = compartment_0000001 * V12 * RasGTP / (K12 + RasGTP)
   GO:0016311
13. reaction_0000013: Raf => Rafstar
   modifier: RasGTP (raises the rate)
   rate = compartment_0000001 * k13 * RasGTP * Raf / (K13 + Raf)
   GO:0032147
14. reaction_0000014: Rafstar => Raf
   modifiers: AktPIPP (raises the rate), E (raises the rate)
   rate = compartment_0000001 * k14 * (AktPIPP + E) * Rafstar / (K14 + Rafstar)
   GO:0006469
15. reaction_0000015: MEK => MEKP
   modifier: Rafstar (raises the rate)
   rate = compartment_0000001 * k15 * Rafstar * MEK / (K15 * (1 + MEKP / K17) + MEK)
   GO:0004672, GO:0006468
16. reaction_0000016: MEKP => MEK
   modifiers: MEKPP (lowers the rate), AktPIP (lowers the rate), AktPIPP (lowers the rate), PP2A (raises the rate)
   rate = compartment_0000001 * k16 * PP2A * MEKP / (K16 * (1 + MEKPP / K18 + AktPIP / K31 + AktPIPP / K33) + MEKP)
   GO:0016311
17. reaction_0000017: MEKP => MEKPP
   modifiers: MEK (lowers the rate), Rafstar (raises the rate)
   rate = compartment_0000001 * k17 * Rafstar * MEKP / (K17 * (1 + MEK / K15) + MEKP)
   GO:0004672, GO:0006468
18. reaction_0000018: MEKPP => MEKP
   modifiers: AktPIP, AktPIPP (lowers the rate), PP2A (raises the rate)
   rate = compartment_0000001 * k18 * PP2A * MEKPP / (K18 * (1 + MEKP / K16 + AktPIPP / K31 + AktPIPP / K33) + MEKPP)
   GO:0016311
19. reaction_0000019: ERK => ERKP
   modifier: MEKPP (raises the rate)
   rate = compartment_0000001 * k19 * MEKPP * ERK / (K19 * (1 + ERKP / K21) + ERK)
   GO:0004672, GO:0006468
20. reaction_0000020: ERKP => ERK
   modifiers: ERKPP (lowers the rate), MKP3 (raises the rate)
   rate = compartment_0000001 * k20 * MKP3 * ERKP / (K20 * (1 + ERKPP / K22) + ERKP)
   GO:0016311
21. reaction_0000021: ERKP => ERKPP
   modifiers: MEKPP (raises the rate), ERK (lowers the rate)
   rate = compartment_0000001 * k21 * MEKPP * ERKP / (K21 * (1 + ERK / K19) + ERKP)
   GO:0004672, GO:0006468
22. reaction_0000022: ERKPP => ERKP
   modifier: MKP3 (raises the rate)
   rate = compartment_0000001 * k22 * MKP3 * ERKPP / (K22 * (1 + ERKP / K20) + ERKPP)
   GO:0016311
23. reaction_0000023: RP + PI3K <=> RPI3K
   rate = compartment_0000001 * (k23 * RP * PI3K - k_23 * RPI3K)
   GO:0005515, GO:0004872
24. reaction_0000024: RPI3K <=> RPI3Kstar
   rate = compartment_0000001 * (k24 * RPI3K - k_24 * RPI3Kstar)
   GO:0032147
25. reaction_0000025: RPI3Kstar <=> RP + PI3Kstar
   rate = compartment_0000001 * (k25 * RPI3Kstar - k_25 * RP * PI3Kstar)
   GO:0043241
26. reaction_0000026: PI3Kstar => PI3K
   rate = compartment_0000001 * V26 * PI3Kstar / (K26 + PI3Kstar)
   GO:0006469
27. reaction_0000027: P_I => PIP3
   modifier: PI3Kstar (raises the rate)
   rate = compartment_0000001 * k27 * PI3Kstar * P_I / (K27 + P_I)
   GO:0016303
28. reaction_0000028: PIP3 => P_I
   rate = compartment_0000001 * V28 * PIP3 / (K28 + PIP3)
   GO:0016311
29. reaction_0000029: PIP3 + Akt <=> AktPIP3
   rate = compartment_0000001 * (k29 * PIP3 * Akt - k_29 * AktPIP3)
   GO:0005515
30. reaction_0000030: AktPIP3 => AktPIP
   rate = compartment_0000001 * V30 * AktPIP3 / (K30 * (1 + AktPIP / K32) + AktPIP3)
   GO:0016311
31. reaction_0000031: AktPIP => AktPIP3
   modifiers: MEKP (lowers the rate), MEKPP (lowers the rate), AktPIPP (lowers the rate), PP2A (raises the rate)
   rate = compartment_0000001 * k31 * PP2A * AktPIP / (K31 * (1 + MEKP / K16 + MEKPP / K18 + AktPIPP / K33) + AktPIP)
   GO:0004672, GO:0006468
32. reaction_0000032: AktPIP => AktPIPP
   modifier: AktPIP3 (lowers the rate)
   rate = compartment_0000001 * V32 * AktPIP / (K32 * (1 + AktPIP3 / K30) + AktPIP)
   GO:0004672, GO:0006468
33. reaction_0000033: AktPIPP => AktPIP
   modifiers: MEKP (lowers the rate), MEKPP (lowers the rate), PP2A (raises the rate)
   rate = compartment_0000001 * k33 * PP2A * AktPIPP / (K33 * (1 + MEKP / K16 + MEKPP / K18 + AktPIP / K31) + AktPIPP)
   GO:0016311
34. reaction_0000034: RP <=> internalization
   rate = compartment_0000001 * (k34 * RP - k_34 * internalization)
   GO:0031623

Rules and equations
- MEKPP_percent = MEKPP * 100 / 120
- AktPP_percent = AktPIPP * 100 / 10
- ERKPP_percent = ERKPP * 100 / 1000
- Rafstar_percent = Rafstar * 100 / 100
- PI3Kstar_percent = PI3Kstar * 100 / 10
- ShP_percent = ShP * 100 / 1000
- RP_percent = (RP + RPI3K + RPI3Kstar + RShGS + RShP + RShc) * 200 / 80

Parameters
K10 = 340; K11 = 0.181; K12 = 0.0571; K13 = 11.7; K14 = 8.07; K15 = 317; K16 = 2200; K17 = 317; K18 = 60; K19 = 146000; K20 = 160; K21 = 146000
K22 = 60; K26 = 3680; K27 = 39.1; K28 = 9.02; K30 = 80000; K31 = 4.35; K32 = 80000; K33 = 12; K4 = 50; V10 = 0.0154; V12 = 0.289; V26 = 2620
V28 = 17000; V30 = 20000; V32 = 20000; V4 = 62.5; k1 = 0.0012; k11 = 0.222; k13 = 1.53; k14 = 0.00673; k15 = 3.5; k16 = 0.058; k17 = 2.9; k18 = 0.058
k19 = 9.5; k2 = 0.01; k20 = 0.3; k21 = 16; k22 = 0.27; k23 = 0.1; k24 = 9.85; k25 = 45.8; k27 = 16.9; k29 = 507; k3 = 1; k31 = 0.107
k33 = 0.211; k34 = 0.001; k5 = 0.1; k6 = 20; k7 = 60; k8 = 2040; k9 = 40.8; k_1 = 0.00076; k_2 = 0.1; k_23 = 2; k_24 = 0.0985; k_25 = 0.047
k_29 = 234; k_3 = 0.01; k_34 = 0; k_5 = 1; k_6 = 5; k_7 = 546; k_8 = 15700; k_9 = 0